Organism: Homo sapiens

Steps:

Step 1: Ac-PTGS2 dimer oxidises EPA to 18(R)-HpEPE or 18(S)-HpEPE
Inputs: EPA + O2
Outputs: 18(S)-HpEPE, 18(R)-HpEPE
Takes place in: cytosol
Enzyme or catalyst: Ac-PTGS2 dimer [endoplasmic reticulum membrane], oxidoreductase activity, acting on single donors with incorporation of molecular oxygen, incorporation of two atoms of oxygen (EC 1.13.11)
Normally, cyclooxygenases (COX) carry out stereospecific oxygenation of arachidonic acid to generate prostaglandins. When treated with aspirin (acetylsalicylic acid, ASA), dimeric cyclooxygenase 2 (COX2, PTGS2 dimer) can be acetylated. ASA covalently modifies PTGS2 by acetylating a serine residue at position 530 within the cyclooxygenase active site (Lucido et al. 2016). Acetylated PTGS2 dimer (Ac-PTGS2 dimer) changes the oxygenation stereospecificity towards its substrates, perhaps by steric shielding effects (Tosco 2013), producing a shift in lipid mediator production. Ac-PTGS2 dimer expressed in neutrophils can be acetylated by ASA, which now switches to mediate biosynthesis of precursors of endogenous antiinflammatory mediators. Ac-PTGS2 dimer is able to incorporate molecular oxygen into eicosapentaenoic acid (EPA) to form the stereoisomers 18(S)- and 18(R)-hydroperoxy-eicosapentaenoic acid (18(S)- and 18(R)-HpEPE respectively) (Serhan et al. 2000, Oh et al. 2011).
Where:
  EPA = all-cis-5,8,11,14,17-icosapentaenoate
  18(S)-HpEPE, 18(R)-HpEPE = any of 18(S)-HpEPE, 18(R)-HpEPE
  18(S)-HpEPE = (18S)-hydroperoxyicosapentaenoic acid
  18(R)-HpEPE = (5Z,8Z,11Z,14Z,16E,18R)-18-hydroperoxyicosapentaenoic acid
  Ac-PTGS2 dimer = complex of Ac-PTGS2, heme b, PTGS2
  Ac-PTGS2: with O-acetyl-L-serine at 516
References, PMID: 23786234, 21206090, 11034610, 26859324
Follows, from another pathway: ASA- acetylates PTGS2
Leads on, in another pathway, to: GPX4-2 reduces 18(S)-HpEPE to 18(S)-HEPE; GPX4-2 reduces 18(R)-HpEPE to 18(R)-HEPE

Members (sub-pathways included) (6): ALOX15, ALOX5, GPX4, HPGD, LTA4H, PTGS2

Pathway: Biosynthesis of EPA-derived SPMs
Reactome R-HSA-9018679; GO: long-chain fatty acid biosynthetic process (GO:0042759)

Part of: Biosynthesis of specialized proresolving mediators (SPMs)
Child pathways:
- Biosynthesis of E-series 18(R)-resolvins
- Biosynthesis of E-series 18(S)-resolvins

Eicosapentaenoic acid (EPA), a major ω-3 polyunsaturated fatty acid (PUFA) found in fish oil is the source of E-series resolvins (RvEs), one of the specialized proresolving mediators (SPMs) that show potent anti-inflammatory and pro-resolving actions (Molfino et al. 2017). The biosynthesis of RvEs occurs mainly during the process of inflammation when endothelial cells interact with leukocytes. EPA, circulating in plasma or released/mobilised from damaged cellular membranes on injury or infection, moves with edema into the tissue sites of acute inflammation where it is converted to exudate RvEs to interact with local immune cells (Kasuga et al. 2008). The initial transformation of EPA by aspirin-acetylated cyclooxygenase 2- and/or cytochrome P450-mediated catalysis can produce stereospecific resolvins (18(R)- or 18(S)-RvEs). Combinations of oxidation, reduction and hydrolysis reactions determine the type of resolvin formed (RvE1, RvE2 or RvE3) (Serhan et al. 2000, 2002, Serhan & Petasis 2011, Maehre et al. 2015).
References, PMID: 26393581, 11034610, 28694914, 12391014, 21766791, 19050288